Regulator: DHFR (dihydrofolate reductase)
Species: Homo sapiens
Database: CollecTRI2
Regulator class: candidate transcription cofactor
Content: signed links from curated resources and from text mining of abstracts (ExTRI2); counts in brackets are statements of an increase or a decrease

Activated targets (10):
- BCL2L1 (BCL2 like 1): ExTRI2; PMID 36760267
- TAF8 (TATA-box binding protein associated factor 8): ExTRI2; PMID 9638651
- PLAT (plasminogen activator, tissue type): ExTRI2; PMID 3147883
- GART (phosphoribosylglycinamide formyltransferase, phosphoribosylglycinamide synthetase, phosphoribosylaminoimidazole synthetase): ExTRI2; PMID 12583828
- ACLY (ATP citrate lyase): ExTRI2; PMID 1371749
- EIF5A (eukaryotic translation initiation factor 5A): ExTRI2; PMID 2509460
- CSF2 (colony stimulating factor 2): ExTRI2; PMID 3582359
- STAT3 (signal transducer and activator of transcription 3): ExTRI2; PMID 34953855
- CAT (catalase): ExTRI2; PMID 8527095
- FPGS (folylpolyglutamate synthase): ExTRI2; PMID 20072153

Repressed targets (10):
- ACTA1 (actin alpha 1, skeletal muscle): ExTRI2; PMID 31601464
- ALDH1L1 (aldehyde dehydrogenase 1 family member L1): ExTRI2; PMID 16712799
- CD24 (CD24 molecule): ExTRI2 (2 up, 1 down); PMID 36816458
- CDKN1A (cyclin dependent kinase inhibitor 1A): ExTRI2 (0 up, 4 down); PMID 27013776
- CDKN1B (cyclin dependent kinase inhibitor 1B): ExTRI2; PMID 27013776
- DCTN6 (dynactin subunit 6): ExTRI2; PMID 27013776
- LIPA (lipase A, lysosomal acid type): ExTRI2; PMID 31031194
- NOS3 (nitric oxide synthase 3): ExTRI2 (1 up, 1 down); PMID 19286667, 24863258, 26381869
- TP53 (tumor protein p53): ExTRI2 (0 up, 4 down); PMID 27013776
- TYMS (thymidylate synthetase): ExTRI2 (1 up, 1 down); PMID 12554089, 15496403, 2525127, 2183221

Targets with no sign in the literature, given a positive sign by the database's default rules (12):
- PRL (prolactin): ExTRI2; PMID 7764341
- ADA (adenosine deaminase): ExTRI2; PMID 3458218
- CCR5 (C-C motif chemokine receptor 5): ExTRI2; PMID 30038938
- GCH1 (GTP cyclohydrolase 1): ExTRI2; PMID 27899115, 24739308, 30265714
- LCAT (lecithin-cholesterol acyltransferase): ExTRI2; PMID 8371071
- NGF (nerve growth factor): ExTRI2; PMID 2393385
- SS18 (SS18 subunit of BAF chromatin remodeling complex): ExTRI2; PMID 11435705
- IFNB1 (interferon beta 1): ExTRI2; PMID 6092017
- HSPA4 (heat shock protein family A (Hsp70) member 4): ExTRI2; PMID 3201244
- KRAS (KRas proto-oncogene, GTPase): ExTRI2; PMID 3067187
- F2 (coagulation factor II, thrombin): ExTRI2; PMID 8936598
- CNTF (ciliary neurotrophic factor): ExTRI2; PMID 8860837
